TAB2 (TGF-beta activated kinase 1/MAP3K7 binding protein 2)
Signalling relations curated in SPIKE. Organism: Homo sapiens.

Member of: Tabs (family); Viral dsRNA:TLR3:TRIF:TRAF6:TAK1:TAB1:TAB2 Complex (complex)
Upstream: MIR155 inhibits (-) TAB2. Luciferase activity assay [Ceppi 2009, PMID 19193853]
Upstream: TRAF6 activates (+) TAB2 by physical interaction [Morlon 2005, PMID 16251197]
Upstream: TRAF6 regulates (effect not stated) TAB2 by indirect. Extracted automatically from Kegg XML filespath:hsa04620
Downstream: TAB2 activates (+) MAP3K7 by physical interaction [Hinz 2010, PMID 20932475] [Morlon 2005, PMID 16251197]
Interacts with: RPS27A [PMID 14743216]; RUVBL1 (Y2H) [PMID 14743216, 17145710]; TTK [PMID 14743216]; TUBA3C (Y2H) [PMID 14743216, 17145710]; HSPA8 (Y2H) [PMID 14743216, 17145710]; TRAF6 (Y2H) [PMID 17145710]; TRAF2 [PMID 14633987]; BRINP1 [PMID 14743216]; ACTB (Y2H) [PMID 17145710]; CAD (Y2H) [PMID 14743216, 17145710]; MALT1 (IP) [PMID 17948050]; SNAP91 [PMID 14743216]; RPL23 (Y2H) [PMID 14743216, 17145710]; ACTG1 [PMID 14743216]; HSPA5 (Y2H) [PMID 14743216, 17145710]; FLNA (Y2H) [PMID 14743216, 17145710]; HSPA9 (Y2H) [PMID 14743216, 17145710]; C1QBP (Y2H) [PMID 14743216, 17145710]; HNRNPH1 (Y2H) [PMID 14743216, 17145710]; BAG2 (Y2H) [PMID 14743216, 17145710]; HSPA1A (Y2H) [PMID 14743216, 17145710]; RUVBL2 (Y2H) [PMID 14743216, 17145710]; LGALS3BP (Y2H) [PMID 14743216, 17145710]; TUBB [PMID 14743216]; HSP90AA1 (Y2H) [PMID 14743216, 17145710]
Interacts with: PFKL (IP) [PMID 14743216]; RPS27 (Y2H) [PMID 14743216, 17145710]; CCAR2 (Y2H) [PMID 14743216, 17145710]; YWHAE (Y2H) [PMID 14743216, 17145710]; TAB3 [PMID 14633987]; EEF1A2 (Y2H) [PMID 14743216, 17145710]; IFT54 (Y2H) [PMID 17043677, 17145710]; HSPA2 (Y2H) [PMID 14743216, 17145710]; CALM3 (IP) [PMID 14743216]; UBC (IP) [PMID 14743216]; SEC13 (Y2H) [PMID 14743216, 17145710]; NR2C2 (IP) [PMID 14633987, 17158449]; CLTC (Y2H) [PMID 14743216, 17145710]; TUBB4A (IP) [PMID 14743216]; TAB1 (Y2H) [PMID 14743216, 17145710]; TIMM50 [PMID 14743216]; SPTAN1 (Y2H) [PMID 14743216, 17145710]; CS (IP) [PMID 14743216]; TAB2 [PMID 14743216]; TAB2 [PMID 14743216]; DNAJA1 (Y2H) [PMID 14743216, 17145710]; MAP3K7 (Y2H) [PMID 14633987, 14743216, 17145710]